Functional roles, each with the reactions it catalyses.

Adenylate kinase (EC 2.7.4.3)
  ATP + AMP <=> 2 ADP (rxn00097)
  ATP + dAMP <=> ADP + dADP (rxn01127)
  AMP + Triphosphate <=> ADP + PPi (rxn10052)
Nucleoside diphosphate kinase (EC 2.7.4.6)
  ATP + UDP <=> ADP + UTP (rxn00117)
  ATP + GDP <=> ADP + GTP (rxn00237)
  ATP + CDP <=> ADP + CTP (rxn00409)
  ATP + IDP <=> ADP + ITP (rxn00515)
  ATP + dADP <=> ADP + dATP (rxn00839)
  ATP + dGDP <=> ADP + dGTP (rxn01353)
  ATP + dTDP <=> ADP + TTP (rxn01512)
  ATP + dCDP <=> ADP + dCTP (rxn01673)
  ATP + dUDP <=> ADP + dUTP (rxn01678)
AMP nucleosidase (EC 3.2.2.4)
  H2O + AMP => ribose-5-phosphate + Adenine (rxn00131)
Adenine deaminase (EC 3.5.4.2)
  H2O + H+ + Adenine => NH3 + HYXN (rxn00926)
Xanthine oxidase (EC 1.17.3.2)
  H2O + O2 + HYXN => H2O2 + XAN (rxn01298)
  H2O + O2 + XAN => H2O2 + Urate (rxn01524)
5'-nucleotidase (EC 3.1.3.5)
  H2O + AMP => Phosphate + Adenosine (rxn00132)
  H2O + CMP => Phosphate + Cytidine (rxn00363)
  H2O + UMP => Phosphate + Uridine (rxn00708)
  H2O + IMP <=> Phosphate + Inosine (rxn00831)
  H2O + GMP <=> Phosphate + Guanosine (rxn00913)
  H2O + dTMP <=> Phosphate + Thymidine (rxn01145)
  H2O + dCMP => Phosphate + Deoxycytidine (rxn01218)
  H2O + dGMP => Phosphate + Deoxyguanosine (rxn01445)
  H2O + dAMP => Phosphate + Deoxyadenosine (rxn01507)
  H2O + dUMP => Phosphate + Deoxyuridine (rxn01521)
  H2O + Nicotinamide ribonucleotide <=> Phosphate + N-Ribosylnicotinamide (rxn01670)
  H2O + XMP <=> Phosphate + Xanthosine (rxn01961)
  H2O + Nicotinate ribonucleotide => Phosphate + Nicotinate D-ribonucleoside (rxn02400)
Adenosine kinase (EC 2.7.1.20)
  ATP + Adenosine <=> ADP + AMP + H+ (rxn00134)
putative Adenosine kinase (EC 2.7.1.20)
  ATP + Adenosine <=> ADP + AMP + H+ (rxn00134)
Adenine phosphoribosyltransferase (EC 2.4.2.7)
  PPi + AMP <=> PRPP + Adenine (rxn00139)
Hypoxanthine-guanine phosphoribosyltransferase (EC 2.4.2.8)
  PPi + IMP <=> PRPP + HYXN (rxn00836)
  PPi + GMP <=> PRPP + Guanine (rxn00915)
  PPi + XMP <=> PRPP + XAN (rxn01544)
Xanthine-guanine phosphoribosyltransferase (EC 2.4.2.22)
  PPi + GMP <=> PRPP + Guanine (rxn00915)
  PPi + XMP <=> PRPP + XAN (rxn01544)
Guanine deaminase (EC 3.5.4.3)
  H2O + H+ + Guanine <=> NH3 + XAN (rxn01225)
Xanthine phosphoribosyltransferase (EC 2.4.2.22)
  PPi + XMP <=> PRPP + XAN (rxn01544)
Inosine-uridine preferring nucleoside hydrolase (EC 3.2.2.1)
  H2O + Adenosine <=> D-Ribose + Adenine (rxn00927)
  H2O + Guanosine <=> D-Ribose + Guanine (rxn01226)
  H2O + Inosine <=> D-Ribose + HYXN (rxn01299)
  H2O + Xanthosine <=> D-Ribose + XAN (rxn01545)
Purine nucleoside phosphorylase (EC 2.4.2.1)
  Phosphate + Adenosine <=> Adenine + Ribose 1-phosphate (rxn01138)
  Phosphate + Inosine <=> HYXN + Ribose 1-phosphate (rxn01358)
  Phosphate + Deoxyguanosine <=> Guanine + deoxyribose-1-phosphate (rxn01446)
  Phosphate + Guanosine <=> Guanine + Ribose 1-phosphate (rxn01548)
  Phosphate + N-Ribosylnicotinamide <=> H+ + Nicotinamide + Ribose 1-phosphate (rxn01646)
  Phosphate + Nicotinate D-ribonucleoside <=> H+ + Niacin + Ribose 1-phosphate (rxn01647)
  Phosphate + Xanthosine <=> XAN + Ribose 1-phosphate (rxn01649)
  Phosphate + Deoxyuridine <=> Uracil + deoxyribose-1-phosphate (rxn01799)
  Phosphate + Deoxyadenosine <=> Adenine + deoxyribose-1-phosphate (rxn01859)
  Phosphate + Deoxyinosine <=> HYXN + deoxyribose-1-phosphate (rxn01985)
Adenylosuccinate synthetase (EC 6.3.4.4)
  GTP + L-Aspartate + IMP <=> Phosphate + GDP + 2 H+ + Adenylosuccinate (rxn00838)
Adenylosuccinate lyase (EC 4.3.2.2)
  Adenylosuccinate <=> AMP + Fumarate (rxn00800)
  SAICAR <=> Fumarate + AICAR (rxn03136)
2',3'-cyclic-nucleotide 2'-phosphodiesterase (EC 3.1.4.16)
  H2O + 2',3'-Cyclic AMP => H+ + 3'-AMP (rxn02521)
  H2O + 2',3'-Cyclic UMP => H+ + 3'-UMP (rxn02522)
  H2O + 2',3'-Cyclic CMP => H+ + 3'-CMP (rxn02762)
  H2O + 2',3'-Cyclic GMP => H+ + Gp (rxn03483)
Guanylate kinase (EC 2.7.4.8)
  ATP + GMP <=> ADP + GDP (rxn00239)
  ATP + dGMP <=> ADP + dGDP (rxn01509)
  dATP + GMP <=> GDP + dADP (rxn09562)
Inosine-guanosine kinase (EC 2.7.1.73)
  ATP + Inosine <=> ADP + H+ + IMP (rxn00835)
  ATP + Guanosine <=> ADP + H+ + GMP (rxn00914)
Inosine-5'-monophosphate dehydrogenase (EC 1.1.1.205)
  H2O + NAD + IMP <=> NADH + H+ + XMP (rxn00834)
GMP synthase [glutamine-hydrolyzing] (EC 6.3.5.2)
  H2O + ATP + L-Glutamine + XMP => PPi + AMP + L-Glutamate + 2 H+ + GMP (rxn00917)
GMP reductase (EC 1.7.1.7)
  NADP + NH3 + IMP => NADPH + 2 H+ + GMP (rxn00837)
Adenosine deaminase (EC 3.5.4.4)
  H2O + H+ + Adenosine => NH3 + Inosine (rxn01137)
  H2O + H+ + Deoxyadenosine => NH3 + Deoxyinosine (rxn01858)
Deoxyguanosinetriphosphate triphosphohydrolase (EC 3.1.5.1)
  H2O + dGTP <=> Deoxyguanosine + Triphosphate (rxn01352)
Deoxyadenosine kinase (EC 2.7.1.76)
  ATP + Deoxyguanosine <=> ADP + H+ + dGMP (rxn01444)
  ATP + Deoxyadenosine <=> ADP + H+ + dAMP (rxn01508)
Deoxyguanosine kinase (EC 2.7.1.113)
  ATP + Deoxyguanosine <=> ADP + H+ + dGMP (rxn01444)
  ATP + Deoxyadenosine <=> ADP + H+ + dAMP (rxn01508)

These steps belong to the SEED subsystem Purine conversions.
Class: Nucleosides and Nucleotides > Purines